oxatomide
Homo sapiens, Comparative Toxicogenomics Database, MeSH C015408

Oxatomide results in decreased activity of protein:
- CYP2D6, CYP3A4 (PMID 15684493)

Interactions in context:
- CYP3A4 protein results in increased metabolism of oxatomide (PMID 15684493)
- oxatomide inhibits the reaction [SLC22A2 protein results in increased uptake of 4-(4-dimethylaminostyryl)-1-methylpyridinium] (PMID 21599003)
